Pathway: L-proline biosynthesis
Organism: Serratia marcescens

Class: Amino-acid biosynthesis

Sub-pathway: L-glutamate 5-semialdehyde from L-glutamate
Step 1 of 2: Glutamate 5-kinase, gene proB, UniProt P17856, EC 2.7.2.11
  L-glutamate + ATP = L-glutamyl 5-phosphate + ADP [RHEA:14877]
  Regulation: Proline-mediated feedback inhibition.
  Location: Cytoplasm
  Evidence for the pathway: by sequence model
Step 2 of 2: Gamma-glutamyl phosphate reductase, gene proA, UniProt P17857, EC 1.2.1.41
  L-glutamate 5-semialdehyde + phosphate + NADP(+) = L-glutamyl 5-phosphate + NADPH + H(+) [RHEA:19541]
  Location: Cytoplasm
  Function: Catalyzes the NADPH-dependent reduction of L-glutamate 5-phosphate into L-glutamate 5-semialdehyde and phosphate. The product spontaneously undergoes cyclization to form 1-pyrroline-5-carboxylate.
  Evidence for the pathway: by sequence model
